Reduction, Plasma 17beta-estradiol concentrations leads to Reduction, Vitellogenin synthesis in liver
Key event relationship 252, AOP-Wiki
Upstream event: Reduction, Plasma 17beta-estradiol concentrations
Downstream event: Reduction, Vitellogenin synthesis in liver

Taxa (evidence): fathead minnow (moderate), Cladistia (moderate), Coelacanthiformes (moderate), Testudinata (moderate), Aves (moderate), Dipnomorpha (moderate), Crocodylia (moderate), Hyperoartia (moderate), Myxini (moderate), Oviparous Actinopteri (moderate), Oviparous Amphibia (moderate), Oviparous Chondrichthyes (moderate), Oviparous Lepidosauria (moderate), Ornithorhynchus anatinus (moderate), Tachyglossus aculeatus (moderate)
Life stages: Adult, reproductively mature
Sex: Female (high)

Part of:
- Androgen receptor agonism leading to reproductive dysfunction (in repeat-spawning fish) (AOP 23)
- Aromatase inhibition leading to reproductive dysfunction (AOP 25)
- Prolyl hydroxylase inhibition leading to reproductive dysfunction via increased HIF1 heterodimer formation (AOP 122)
- Unknown MIE leading to reproductive dysfunction via increased HIF-1alpha transcription (AOP 123)
- Embryonic Activation of the AHR leading to Reproductive failure, via epigenetic down-regulation of GnRHR (AOP 310)

Description:
See Plausibility below.

Weight of evidence:
Updated 2017-03-17.

Biological plausibility:
Vitellogenin synthesis in fish is localized in the liver and is well documented to be regulated by estrogens via interaction with estrogen receptors (Tyler et al. 1996; Tyler and Sumpter 1996; Arukwe and Goksøyr 2003). The vitellogenin gene contains estrogen repsonsive elements in its promoter region and site directed mutagenesis has shown these to be essential for estrogen-dependent expression of vitellogenin (Chang et al. 1992; Teo et al. 1998). Liver is not regarded as a major site of E2 synthesis (Norris 2007), therefore the majority of E2 in liver comes from the circulation.
- Estrogen regulates expression of the vitellogenin gene in the amphibian Xenopus laevis (Skipper and Hamilton, 1977).

Empirical evidence:
- Empirical support for estrogen-dependent regulation of vitellogenin synthesis:
- Many studies have demonstrated that exposure of hepatocytes to estrogens in vitro or in vivo induce vitellogenin mRNA synthesis (e.g., see reviews by (Navas and Segner 2006; Iguchi et al. 2006)).
- In female fathead minnows exposed to 17β-trenbolone, significant reductions in plasma E2 concentrations preceded significant reductions in plasma VTG (Ekman et al. 2011).
- Intra-arterial injection of the estrogen 17α ethynyl estradiol into male rainbow trout causes vitellogenin induction with about a 12 h lag time before increasing from basal levels (Schultz et al. 2001).
- Specific empirical support for reductions in plasma E2 leading to reductions in hepatic vitellogenin synthesis:
- In a number of time-course experiments with aromatase inhibitors (e.g., fadrozole, prochloraz), decreases in plasma estradiol concentrations precede decreases in plasma vitellogenin concentrations (Villeneuve et al. 2009; Skolness et al. 2011; Ankley et al. 2009b). Recovery of plasma E2 concentrations also precedes recovery of plasma VTG concentrations after cessation of exposure (Villeneuve et al. 2009; Ankley et al. 2009a; Villeneuve et al. 2013).
- It was demonstrated in Danio rerio that in vivo exposure to the aromatase inhibitor letrozole significantly reduced the expression of mRNA transcripts coding for vtg1, vtg2, and erα, all of which are known to be regulated by estrogens (Sun et al. 2010). However, similar effects were not observed in primary cultured hepatocytes from Danio rerio, indicating that letrozole’s effects on vtg transcription were not direct.
-

Uncertainties and inconsistencies:
Based on the limited set of studies available to date, there are no known inconsistencies.

Quantitative understanding:
- At least two computational models that include functions which link circulating concentrations of E2 to VTG production by the liver have been published (Li et al. 2011a; Murphy et al. 2005; Murphy et al. 2009), although both models focus on predicting plasma VTG concentrations rather than transcription or translation within the liver. A significant positive correlation (r=0.87) between plasma E2 concentrations corresponding plasma VTG concentrations in female fathead minnows held under laboratory conditions has also been reported (Ankley et al. 2008).
- There are multiple isoforms of vitellogenin. The sensitivity and inducibility of each of those isoforms may vary somewhat. Consequently, response-response relationships may vary somewhat depending on the speicific isoform for which QPCR primers or antibodies were developed.

Taxonomic applicability:
Key enzymes needed to synthesize 17β-estradiol first appear in the common ancestor of amphioxus and vertebrates (Baker 2011). However, non-oviparous vertebrates do not require vitellogenin. Consequently, this KER is applicable to oviparous vertebrates.
Sequence Alignment to Predict Across Species Susceptibility (SeqAPASS, Version 9, 06/12/2025) was utilized to generate lines of evidence for the following taxa by combining the biologically plausible tDOAs for KE 219 and KE 285. Only species which were present in the tDOAs of both KEs were included in the KER tDOA (combined restrictively): Actinopteri (285 species), Amphibia (26 species), Aves (429 species), Chondrichthyes (15 species), Cladistia (2 species), Coelacanthiformes (2 species), Crocodylia (4 species), Dipnomorpha (1 species), Hyperoartia (5 species), Lepidosauria (25 species), Mammalia (2 species), Myxini (1 species), Testudinata (18 species). Because KE 285’s biologically plausible tDOA is restricted to oviparous/ovoviviparous vertebrates, KER 252’s tDOA includes only oviparous/ovoviviparous species from the aforementioned vertebrate taxa. The full list of species in each taxa can be found here.

References:
- Ankley GT, Bencic D, Cavallin JE, Jensen KM, Kahl MD, Makynen EA, et al. 2009b. Dynamic nature of alterations in the endocrine system of fathead minnows exposed to the fungicide prochloraz. Toxicol Sci 112(2): 344-353.
- Ankley GT, Bencic DC, Cavallin JE, Jensen KM, Kahl MD, Makynen EA, et al. 2009a. Dynamic nature of alterations in the endocrine system of fathead minnows exposed to the fungicide prochloraz. Toxicological sciences : an official journal of the Society of Toxicology 112(2): 344-353.
- Ankley GT, Miller DH, Jensen KM, Villeneuve DL, Martinovic D. 2008. Relationship of plasma sex steroid concentrations in female fathead minnows to reproductive success and population status. Aquatic toxicology 88(1): 69-74.
- Arukwe A, Goksøyr A. 2003. Eggshell and egg yolk proteins in fish: hepatic proteins for the next generation: oogenetic, population, and evolutionary implications of endocrine disruption. Comparative Hepatology 2(4): 1-21.
- Chang TC, Nardulli AM, Lew D, and Shapiro, DJ. 1992. The role of estrogen response elements in expression of the Xenopus laevis vitellogenin B1 gene. Molecular Endocrinology 6:3, 346-354\
- Ekman DR, Villeneuve DL, Teng Q, Ralston-Hooper KJ, Martinovic-Weigelt D, Kahl MD, et al. 2011. Use of gene expression, biochemical and metabolite profiles to enhance exposure and effects assessment of the model androgen 17beta-trenbolone in fish. Environmental toxicology and chemistry / SETAC 30(2): 319-329.
- Iguchi T, Irie F, Urushitani H, Tooi O, Kawashima Y, Roberts M, et al. 2006. Availability of in vitro vitellogenin assay for screening of estrogenic and anti-estrogenic activities of environmental chemicals. Environ Sci 13(3): 161-183.
- Li Z, Kroll KJ, Jensen KM, Villeneuve DL, Ankley GT, Brian JV, et al. 2011a. A computational model of the hypothalamic: pituitary: gonadal axis in female fathead minnows (Pimephales promelas) exposed to 17alpha-ethynylestradiol and 17beta-trenbolone. BMC systems biology 5: 63.
- Murphy CA, Rose KA, Rahman MS, Thomas P. 2009. Testing and applying a fish vitellogenesis model to evaluate laboratory and field biomarkers of endocrine disruption in Atlantic croaker (Micropogonias undulatus) exposed to hypoxia. Environmental toxicology and chemistry / SETAC 28(6): 1288-1303.
- Murphy CA, Rose KA, Thomas P. 2005. Modeling vitellogenesis in female fish exposed to environmental stressors: predicting the effects of endocrine disturbance due to exposure to a PCB mixture and cadmium. Reproductive toxicology 19(3): 395-409.
- Navas JM, Segner H. 2006. Vitellogenin synthesis in primary cultures of fish liver cells as endpoint for in vitro screening of the (anti)estrogenic activity of chemical substances. Aquat Toxicol 80(1): 1-22.
- Norris DO. 2007. Vertebrate Endocrinology. Fourth ed. New York: Academic Press.
- Schultz IR, Orner G, Merdink JL, Skillman A. 2001. Dose-response relationships and pharmacokinetics of vitellogenin in rainbow trout after intravascular administration of 17alpha-ethynylestradiol. Aquatic toxicology 51(3): 305-318.
- Skipper JK, Hamilton TH. 1977. Regulation by estrogen of the vitellogenin gene. Proc Natl Acad Sci USA 74:2384-2388.
- Skolness SY, Durhan EJ, Garcia-Reyero N, Jensen KM, Kahl MD, Makynen EA, et al. 2011. Effects of a short-term exposure to the fungicide prochloraz on endocrine function and gene expression in female fathead minnows (Pimephales promelas). Aquat Toxicol 103(3-4): 170-178.
- Sun L, Wen L, Shao X, Qian H, Jin Y, Liu W, et al. 2010. Screening of chemicals with anti-estrogenic activity using in vitro and in vivo vitellogenin induction responses in zebrafish (Danio rerio). Chemosphere 78(7): 793-799.
- Teo BY, Tan NS, Lim EH, Lam TJ, Ding JL. A novel piscine vitellogenin gene: structural and functional analyses of estrogen-inducible promoter. Mol Cell Endocrinol. 1998 Nov 25;146(1-2):103-20. PubMed PMID: 10022768.
- Tyler C, Sumpter J. 1996. Oocyte growth and development in teleosts. Reviews in Fish Biology and Fisheries 6: 287-318.
- Tyler C, van der Eerden B, Jobling S, Panter G, Sumpter J. 1996. Measurement of vitellogenin, a biomarker for exposure to oestrogenic chemicals, in a wide variety of cyprinid fish. Journal of Comparative Physiology and Biology 166: 418-426.
- Villeneuve DL, Breen M, Bencic DC, Cavallin JE, Jensen KM, Makynen EA, et al. 2013. Developing Predictive Approaches to Characterize Adaptive Responses of the Reproductive Endocrine Axis to Aromatase Inhibition: I. Data Generation in a Small Fish Model. Toxicological sciences : an official journal of the Society of Toxicology.
- Villeneuve DL, Mueller ND, Martinovic D, Makynen EA, Kahl MD, Jensen KM, et al. 2009. Direct effects, compensation, and recovery in female fathead minnows exposed to a model aromatase inhibitor. Environ Health Perspect 117(4): 624-631.